ALDOB (Homo sapiens): relations recorded in HumanCyc
The pairs below are inferred automatically from reactions and complexes. Any citations are for those, not for the pair itself.

ALDOB catalyses a step that follows the step catalysed by DERA [PMID 2469152]; TKT [PMID 2469152, 6765112, 8419340, 12626877]; TKTL1 [PMID 2469152]; TKTL2 [PMID 2469152, 6765112, 12626877].
ALDOB catalyses a step that precedes the step catalysed by GNPAT [PMID 805723, 2469152, 2649152, 2996495, 3355497, 5353106 and 15 more]; GPD1 [PMID 805723, 2469152, 2649152, 2996495, 3355497, 3943520 and 16 more]; TALDO1 [PMID 2469152, 3355497, 6696436, 6765112, 7717389, 8300619 and 8 more].